Alternate Carbon metabolism in Escherichia coli ED1a
Subsystem of iECED1_1282, a genome-scale metabolic model of Escherichia coli ED1a. It holds 1 reaction and 1 gene.

reaction | equation | compartment | EC | gene rule | PMID
2-Deoxy-5-Keto-D-gluconate kinase | ATP + 2-Deoxy-5-keto-D-gluconic acid → ADP + 2-Deoxy-5-keto-D-gluconic acid 6-phosphate + H+ | cytosol | 2.7.1.92 | ECED1_0299 | -